LMNA (lamin A/C)
Signalling relations curated in SPIKE. Organism: Homo sapiens.

- Member of: Lamins (family)
- Upstream: CASP6 inhibits (-) LMNA by proteolytic processing [Takahashi 1996, PMID 8710882]
- Upstream: ATR regulates (effect not stated) LMNA by phosphorylation. Stokes et al (Comb Lab) [Stokes 2007, PMID 18077418]
- Downstream: LMNA inhibits (-) nuclear fragmentation [Verstraeten 2007, PMID 17504143]
- Downstream: LMNA activates (+) nuclear integrity [Verstraeten 2007, PMID 17504143]
- Interacts with: TMPO (IP) [PMID 16713569]; CDH1 (Y2H) [PMID 17145710]; EMD (IP) [PMID 16189514]; LMNB1 (IP) [PMID 7628545, 16189514]; SMAD3 [PMID 15527767]; KAT5 (IP) [PMID 16169070]; SREBF1 (IP) [PMID 16713569]; CFTR (Y2H) [PMID 17145710]; MED19 (Y2H) [PMID 17145710]; RB1 (IP) [PMID 12475961, 16189514]; GRB2 (Y2H) [PMID 17145710]; DBP [PMID 15140983]; ALOX12 (Y2H) [PMID 10727209]; H2AX (IP) [PMID 20000738]; YWHAZ [PMID 15161933]